Reactions and enzymes of one metabolic pathway
- arachidonate 5-lipoxygenase (EC 1.13.11.34) [Homo sapiens ALOX5; Mus musculus Alox5]: anandamide + dioxygen = (5S)-5-hydroperoxyanandamide
   note: natural substrates
   ids: MetaCyc RXN-20571
- arachidonate 12-lipoxygenase (EC 1.13.11.31) [Homo sapiens ALOX12, ALOX15; Mus musculus Alox12, Alox15, Alox12e]: anandamide + dioxygen = (12S)-hydroperoxyandamide
   note: natural substrates
   ids: MetaCyc RXN-20572
- arachidonate 15-lipoxygenase (EC 1.13.11.33) [Homo sapiens ALOX12, ALOX15, ALOX15B; Mus musculus Alox12, Alox15]: anandamide + dioxygen = (15S)-hydroperoxyanandamide
   note: natural substrates
   ids: MetaCyc RXN-20575
- no enzyme assigned: (12S)-hydroperoxyandamide + reduced two electron carrier = (12S)-hydroxyandamide + H2O + oxidized electron carrier
   note: natural substrates, generic
   ids: MetaCyc RXN-20573
- no enzyme assigned: (5S)-5-hydroperoxyanandamide + reduced two electron carrier = (5S)-5-hydroxyanandamide + H2O + oxidized electron carrier
   note: natural substrates, generic
   ids: MetaCyc RXN-20574
- no enzyme assigned: (15S)-hydroperoxyanandamide + reduced two electron carrier = (15S)-hydroxyanandamide + H2O + oxidized electron carrier
   note: natural substrates, generic
   ids: MetaCyc RXN-20576
Gene names in square brackets are Swiss-Prot proteins with that EC number.

Pathway: anandamide lipoxygenation (MetaCyc pathway; reactions matched in BKMS-react)